Adamdec1 mouse PMID:35085231
Organism: Mus musculus
Type: Gene Ontology causal activity model

Steps, upstream to downstream:
1. activity of Adamdec1 [PMID 35085231]
   is causally upstream of or within step 2 (inflammatory response) [PMID 35085231]
2. inflammatory response
   occurs in: fibroblast [PMID 35085231]
3. activity of Adamdec1 [PMID 35085231]
   is causally upstream of or within step 4 (inflammatory response) [PMID 35085231]
4. inflammatory response
   occurs in: colon [PMID 35085231]
5. activity of Adamdec1 [PMID 35085231]
   is causally upstream of or within extracellular matrix organization [PMID 35085231]
6. activity of Adamdec1 [PMID 35085231]
   is causally upstream of or within step 7 (cell differentiation) [PMID 35085231]
7. cell differentiation
   occurs in: gut mucosa [PMID 35085231]
8. activity of Adamdec1 [PMID 35085231]
   is causally upstream of or within step 9 (tissue remodeling) [PMID 35085231]
9. tissue remodeling
   occurs in: colon [PMID 35085231]
   part of: inflammatory response [PMID 35085231]
10. activity of Adamdec1 [PMID 35085231]
   is causally upstream of or within step 11 (wound healing) [PMID 35085231]
11. wound healing
   occurs in: colon [PMID 35085231]

Gene products: Adamdec1